glyoxylate cycle

Organisms with evidence: Glycine max, Zea mays, Arabidopsis thaliana
Source: PlantCyc 17.0

Identifier: GLYOXYLATE-BYPASS
Pathway class: Generation of Precursor Metabolites and Energy
Part of: superpathway of glyoxylate cycle and fatty acid degradation
Linked pathways: (S)-malate -> glycolate and glyoxylate degradation II
References: PMID 18093333, 4316376, 16655939, 11173291

Summary:
General Information: The glyoxylate cycle is involved primarily in the conversion of lipids into carbohydrates, which occurs in germinating oil seeds (for an overview, see superpathway of glyoxylate cycle and fatty acid degradation). This pathway is essentially a modified version of the TCA cycle (see TCA cycle II (plants and fungi)) that bypasses those steps in the cycle that lead to a loss of CO2. This pathway uses a two-step bypass (compared to the TCA cycle), which converts D-isocitrate to form succinate and (S)-malate via the formation of glyoxylate. The two enzymes responsible for this bypass are isocitrate lyase (EC 4.1.3.1) and malate synthase (EC 2.3.3.9).

Steps:
1. acetyl-CoA + H2O + oxaloacetate => citrate + coenzyme A + H+ (EC 2.3.3.3, 2.3.3.16, 2.3.3.1)
   enzyme: citrate synthase [Arabidopsis thaliana], encoded by AT2G44350; located in mitochondrion; evidence: PMID 2491664, 10427772, 15157177, 18210371. Note: The mitochondrial isoform of citrate synthase is an important enzyme in the TCA cycle. It can also play a role in producing citrate for extrusion from the roots where it can help to improve phosphate uptake [PMID 2491664, 10427772]. Following the original cloning of the cDNA for this gene, it was overexpressed in cultured Daucus carota (carrot) cells. Increased citrate synthase activity was observed in cells expressing the citrate synthase gene compared to wild-type cells and cells transformed with a vector control. In these experiments, the specific activity of the Arabidopsis enzyme could not be measured separately from the endogenous carrot mitochondrial citrate synthase. But, in a cell culture expressing a high level of the Arabidopsis cDNA, the citrate synthase activity was 0.24 μmol (mg protein)-1 min^-1 compared to 0.12 μmol (mg protein)-1 min^-1 in the wild type cells. Proteomic experiments in Arabidopsis have demonstrated that this enzyme localizes in the mitochondria as would be expected for a TCA cycle participant [PMID 10427772, 11743115, 14671022]. However there is some evidence that it is associated with the cell wall fraction and could possibly be secreted. This might have interesting implications for rhizosphere organic acid excretion and phosphate uptake.
   enzyme: citrate synthase [Arabidopsis thaliana], encoded by AT3G58750; located in peroxisome
   enzyme: citrate synthase [Arabidopsis thaliana], encoded by AT2G42790; located in peroxisome; evidence: PMID 15923350. Note: Based on its peroxisomal localization and the phenotype of mutant plants, this protein is believed to function in fatty acid oxidation and not in the TCA cycle or glyoxylate metabolism.
   enzyme: citrate synthase [Daucus carota], encoded by CS; evidence: PMID 11100775. Note: The mitochodrial form of citrate synthase may play an important role in allowing carrot roots to produce and then secrete the organic acid citrate into the soil to improve phosphate uptake [PMID 11100775], Over-expression of this enzyme in Arabidopsis thaliana (Ws ecotype) results in a significant increase in citrate synthase activity. The protein can be detected in its mature form indicating that it has been processed and transported into the mitochondria.
   follows step 6
2. citrate <=> cis-aconitate + H2O (EC 4.2.1.3)
   enzyme: aconitase [Arabidopsis thaliana], encoded by ACO2 (AT4G26970); evidence: PMID 17013749. Note: ACO2 is an aconitase that can catalyze the conversion of citrate to D-threo-isocitrate through a cis-aconitate intermediate, based on the phenotype of reduced aconitase activity in an aco2 mutant. ACO2 may participate in the TCA cycle and other primary metabolic pathways and it is believed to accumulate in the mitochondria and the cytosol. aco2 mutants have an elevated level of transcripts for CSD2, which encodes a superoxide dismutase, and show enhanced tolerance to oxidative stress. Interestingly, one member of the aconitase family, ACO1, was shown to specifically bind to the 5' UTR of CSD2 in vitro.
   enzyme: aconitase [Arabidopsis thaliana], encoded by ACO3 (AT2G05710); evidence: PMID 17013749. Note: ACO3 is an aconitase that can catalyze the conversion of citrate to D-threo-isocitrate through a cis-aconitate intermediate, based on the phenotype of reduced aconitase activity in an aco3 mutant. ACO3 may participate in the TCA cycle and other primary metabolic pathways and it is believed to accumulate in the mitochondria and the cytosol. aco3 mutants have an elevated level of transcripts for CSD2, which encodes a superoxide dismutase, and show enhanced tolerance to oxidative stress. Interestingly, one member of the aconitase family, ACO1, was shown to specifically bind to the 5' UTR of CSD2 in vitro.
   enzyme: aconitase [Arabidopsis thaliana], encoded by ACO1 (AT4G35830); evidence: PMID 17013749. Note: ACO1 is an aconitase that can catalyze the conversion of citrate to D-threo-isocitrate through a cis-aconitate intermediate, based on the phenotype of reduced aconitase activity in an aco1 mutant. ACO1 may participate in the TCA cycle and other primary metabolic pathways and it is believed to accumulate in the mitochondria and the cytosol. Interestingly, ACO1 can specifically bind to the 5' UTR of CSD2, which encodes a superoxide dismutase, in vitro and can affect the levels of CSD2 transcript accumulation in vivo. Either through this mechanism or other undiscovered mechanisms, ACO1 appears to play a role in the response to oxidative stress in Arabidopsis thaliana.
3. cis-aconitate + H2O <=> D-threo-isocitrate (EC 4.2.1.3)
   enzyme: aconitase [Arabidopsis thaliana], encoded by ACO2 (AT4G26970); evidence: PMID 17013749. Note: ACO2 is an aconitase that can catalyze the conversion of citrate to D-threo-isocitrate through a cis-aconitate intermediate, based on the phenotype of reduced aconitase activity in an aco2 mutant. ACO2 may participate in the TCA cycle and other primary metabolic pathways and it is believed to accumulate in the mitochondria and the cytosol. aco2 mutants have an elevated level of transcripts for CSD2, which encodes a superoxide dismutase, and show enhanced tolerance to oxidative stress. Interestingly, one member of the aconitase family, ACO1, was shown to specifically bind to the 5' UTR of CSD2 in vitro.
   enzyme: aconitase [Arabidopsis thaliana], encoded by ACO3 (AT2G05710); evidence: PMID 17013749. Note: ACO3 is an aconitase that can catalyze the conversion of citrate to D-threo-isocitrate through a cis-aconitate intermediate, based on the phenotype of reduced aconitase activity in an aco3 mutant. ACO3 may participate in the TCA cycle and other primary metabolic pathways and it is believed to accumulate in the mitochondria and the cytosol. aco3 mutants have an elevated level of transcripts for CSD2, which encodes a superoxide dismutase, and show enhanced tolerance to oxidative stress. Interestingly, one member of the aconitase family, ACO1, was shown to specifically bind to the 5' UTR of CSD2 in vitro.
   enzyme: aconitase [Arabidopsis thaliana], encoded by ACO1 (AT4G35830); evidence: PMID 17013749. Note: ACO1 is an aconitase that can catalyze the conversion of citrate to D-threo-isocitrate through a cis-aconitate intermediate, based on the phenotype of reduced aconitase activity in an aco1 mutant. ACO1 may participate in the TCA cycle and other primary metabolic pathways and it is believed to accumulate in the mitochondria and the cytosol. Interestingly, ACO1 can specifically bind to the 5' UTR of CSD2, which encodes a superoxide dismutase, in vitro and can affect the levels of CSD2 transcript accumulation in vivo. Either through this mechanism or other undiscovered mechanisms, ACO1 appears to play a role in the response to oxidative stress in Arabidopsis thaliana.
4. D-threo-isocitrate <=> glyoxylate + succinate (EC 4.1.3.1)
   no enzyme is linked to this step in the database
5. acetyl-CoA + H2O + glyoxylate => H+ + (S)-malate + coenzyme A (EC 2.3.3.9)
   enzyme: malate synthase [Arabidopsis thaliana], encoded by MLS (AT5G03860); evidence: PMID 15272001. Note: Arabidopsis thaliana mutants defective in this gene were shown to lack malate synthase activity. It was shown that, in the mutants, compared to the levels incorporated in wild type, 60% of 14C from radiolabeled acetate was incorporated into sugars and twice as much 14CO2 was released.
6. (S)-malate + NAD+ <=> oxaloacetate + NADH + H+ (EC 1.1.1.37)
   enzyme: malate dehydrogenase [Arabidopsis thaliana], encoded by pNAD-MDH (AT3G47520); located in chloroplast; evidence: PMID 9774405. Note: The protein encoded by the Arabidopsis thaliana MDH gene was expressed in E. coli. Crude extracts were shown to have malate dehydrogenase activity. The protein was shown to be found in chloroplasts.
   enzyme: malate dehydrogenase (NAD) [Arabidopsis thaliana], encoded by pNAD-MDH (AT3G47520); located in chloroplast; evidence: PMID 9774405. Note: The protein encoded by the Arabidopsis thaliana MDH gene was expressed in E. coli. Crude extracts were shown to have malate dehydrogenase activity. The protein was shown to be found in chloroplasts.
   enzyme: malate dehydrogenase [Arabidopsis thaliana], encoded by mMDH1 (AT1G53240); located in mitochondrion; evidence: PMID 20876337. Note: mMDH1 is one of two mitochondrial malate dehydrogenases in Arabidopsis thaliana, based on a mutant analysis that shows a 30% reduction in total leaf malate dehydrogenase activity in mmdh1-2 mutants. In addition, an mmdh1-2 mmdh2-1 double mutant has 40% lower levels of leaf malate dehydrogenase activity suggesting that both mMDH1 and mMDH2 are active malate dehydrogenases in Arabidopsis. The larger contribution of mMDH1 to the malate dehydrogenase activity is consistent with it being the major isoform found in mitochondria according to proteomic analyses [PMID 18385124, 11743115]. The activity of this enzyme was additionally demonstrated when reintroduction of 35S:mMDH1 into the double mutant restored whole leaf malate dehydrogenase activity. The exclusive mitochondrial localization of these two MDH family members is further supported by the observation thatmmdh1-2 mmdh2-1 double mutants have no detectable mitochondrial malate dehydrogenase activity. They have several other abnormalities, such as slow growth, reduced mitochondrial oxidation, and reduced net carbon dioxide assimilation. Some aspects of the mmdh1-2 mmdh2-1 double mutant's phenotype indicate that the mMDHs in Arabidopsis may act primarily on OAA to promote malate formation in vivo.
   enzyme: malate dehydrogenase (NAD) [Medicago sativa], encoded by cMDH
   enzyme: malate dehydrogenase [Triticum aestivum], encoded by cyMDH
   enzyme: malate dehydrogenase [Arabidopsis thaliana], encoded by PMDH1 (AT2G22780); located in peroxisome; evidence: PMID 17376163. Note: The cDNA encoding a peroxisomal malate dehydrogenase (PMDH1) was identified and characterized in Arabidopsis thaliana. It could be demonstrated that the enzyme is involved in fatty acid β-oxidation through providing NAD to the enzymatic conversion of fatty acyl CoA to acetyl CoA. The enzyme does not participate directly in the glyoxylate cycle as previously discussed.
   enzyme: malate dehydrogenase [Arabidopsis thaliana], encoded by mMDH2 (AT3G15020); located in mitochondrion; evidence: PMID 20876337. Note: mMDH2 is one of two mitochondrial malate dehydrogenases in Arabidopsis thaliana. Although an mdh2-1 mutant does not have an obviously aberrant phenotype, an mmdh1-2 mmdh2-1 double mutant has lower levels of leaf malate dehydrogenase activity (40% reduction) compared to an mmdh1-2 mutant (30% reduction), suggesting that both mMDH1 and mMDH2 are active malate dehydrogenases in Arabidopsis. The larger contribution of mMDH1 to the malate dehydrogenase activity is consistent with it being the major isoform found in mitochondria according to proteomic analyses [PMID 18385124, 11743115]. The exclusive mitochondrial localization of these two MDH family members is further supported by the observation thatmmdh1-2 mmdh2-1 double mutants have no detectable mitochondrial malate dehydrogenase activity. They have several other abnormalities, such as slow growth, reduced mitochondrial oxidation, and reduced net carbon dioxide assimilation. Some aspects of the mmdh1-2 mmdh2-1 double mutant's phenotype indicate that the mMDHs in Arabidopsis may act primarily on OAA to promote malate formation in vivo.
   enzyme: malate dehydrogenase (NAD) [Spinacia oleracea], gene not recorded
   enzyme: malate dehydrogenase (NAD) [Amaranthus cruentus], gene not recorded
   enzyme: malate dehydrogenase [Arabidopsis thaliana], encoded by PMDH2 (AT5G09660); located in peroxisome; evidence: PMID 17376163. Note: The cDNA encoding a peroxisomal malate dehydrogenase (PMDH2) was identified and characterized in Arabidopsis thaliana. It could be demonstrated that the enzyme is involved in fatty acid β-oxidation through providing NAD to the enzymatic conversion of fatty acyl CoA to acetyl CoA. The enzyme does not participate directly in the glyoxylate cycle as previously discussed.

Genes (15): AT2G44350, AT3G58750, AT2G42790, CS, ACO2, ACO3, ACO1, MLS, pNAD-MDH, mMDH1, cMDH, cyMDH, PMDH1, mMDH2, PMDH2
